The formation of VSMC-derived foam cells induced by ox-LDL
An update on ox-LDL-inducing vascular smooth muscle cell-derived foam cells in atherosclerosis. Jingjing Guo, et al. Front Cell Dev Biol. 2024;12(NA). PMC11543427, F3

Pathway of the formation of VSMC-derived foam cells induced by ox-LDL. Low-density lipoprotein receptor-related protein (LRP) plays a dual role in the process of transforming smooth muscle cells into foam cells induced by ox-LDL, including inducing lipid droplet formation and inhibiting the expression of the ATP-binding cassette transporter (ABC) ABCA1 through ERK1/2/p-cPLA2. LRP1 plays a dual role in the process where high-fat stimulation transforms smooth muscle cells into foam cells. Ox-LDL induces WNT5A autocrine and then activates WNT5A/DVL2/JNK signaling, which enhances the expression of CD36. TREM2 upregulates the expression of the scavenger receptor CD36 in VSMCs by inducing the phosphorylation of p38 mitogen-activated protein kinase and PPARγ and increasing PPARγ nuclear transcriptional activity. Ox-LDL induces the direct phosphorylation of Lyn and AKT through CD36 and then downregulates the expression of LDL via TFEB. Ox-LDL induces VSMC transformation to foam cells through the mtROS/c-Fos/LOX-1 signaling pathway, which promotes ox-LDL uptake. LKB1 inhibits VSMC-derived foam cell formation and atherosclerosis via phosphorylation of SIRT6 and subsequent inhibition of LOX-1 expression. ERK1/2, extracellular signal-regulated kinases 1 and 2; cPLA2, cytosolic phospholipase A2; WNT5A, Wingless-Type mouse mammary tumor virus (MMTV) integration site family member 5A; DVL2, Disheveled segment polarity protein 2; JNK, c-Jun N-terminal kinase; TREM2, triggering receptor expressed in myeloid cells 2; PPARγ, peroxisome proliferator-activated-receptor gamma; AKT, protein kinase B; TFEB, transcription factor EB; LOX-1, Lectin-like oxidized low-density lipoprotein 1

Candidate Homo sapiens genes, from OCR of the figure and alias matching: WNT5A, LRP1, LYN, CD36, SIRT6, TFEB, TREM2, ABCA1
